MetaCyc pathway class: Nitrobenzene Degradation

ModelSEED biochemistry holds 20 reactions in this class.

Broader classes: Nitroaromatic Compound Degradation; Aromatic Compound Degradation; Degradation/Utilization/Assimilation

Pathways whose reactions all fall in this class (3):
- 4-chloronitrobenzene degradation (15 reactions)
- nitrobenzene degradation I (3 reactions)
- nitrobenzene degradation II (2 reactions)